Pathway: tetrahydrofolate interconversion
Organism: Mycobacterium bovis (strain BCG / Tokyo 172 / ATCC 35737 / TMC 1019)

Class: One-carbon metabolism

Member: Bifunctional protein FolD, gene folD (JTY_3428), UniProt C1AHH2, EC 1.5.1.5, 3.5.4.9
  (6R)-5,10-methylene-5,6,7,8-tetrahydrofolate + NADP(+) = (6R)-5,10-methenyltetrahydrofolate + NADPH [RHEA:22812]
  (6R)-5,10-methenyltetrahydrofolate + H2O = (6R)-10-formyltetrahydrofolate + H(+) [RHEA:23700]
  Function: Catalyzes the oxidation of 5,10-methylenetetrahydrofolate to 5,10-methenyltetrahydrofolate and then the hydrolysis of 5,10-methenyltetrahydrofolate to 10-formyltetrahydrofolate.
  Evidence for the pathway: by sequence model
